Reaction class: C1y-C1y:O2a+*-*+O2a:C1y+O2x-C1y+O2x; O1a-O2a:*-C1y:C1b-C1b; O2a-O1a:C1y-*:C1z-C1z
KEGG reaction class RC00385 (atom-type changes at the reaction centre, the different atoms and the matched atoms)

[Substrate-product pairs]
  Sucrose / Palatinose

[Reactions]
  Sucrose <=> Palatinose (R00810)
